Phosphatidylglycerol biosynthesis in Yersinia pestis bv. Antiqua (strain Antiqua)

Class: Phospholipid metabolism

Sub-pathway: phosphatidylglycerol from CDP-diacylglycerol
Step 1 of 2: CDP-diacylglycerol--glycerol-3-phosphate 3-phosphatidyltransferase, gene pgsA (YPA_1245), UniProt Q1C8L0, EC 2.7.8.5
  a CDP-1,2-diacyl-sn-glycerol + sn-glycerol 3-phosphate = a 1,2-diacyl-sn-glycero-3-phospho-(1'-sn-glycero-3'-phosphate) + CMP + H(+) [RHEA:12593]
  Location: Cell inner membrane; Multi-pass membrane protein
  Evidence for the pathway: by sequence model
